Malondialdehyde
Poeciliopsis lucida, Comparative Toxicogenomics Database, MeSH D008315

Effects on cell and tissue processes:
- [Atrazine affects lipid catabolic process] which results in increased abundance of Malondialdehyde, in Hepatocytes, Cell Line, Tumor (PMID 35608517)
- [Glyphosate affects lipid catabolic process] which results in increased abundance of Malondialdehyde, in Hepatocytes, Cell Line, Tumor (PMID 35608517)
